Glycan: (GlcA)2 (GlcN)1 (GlcNAc)1 (LIdoA)1 (S)4
KEGG glycan G13034

## Properties
- Mass: 1231
- Composition: (GlcA)2 (GlcN)1 (GlcNAc)1 (LIdoA)1 (S)4

## Pathways
- Glycosaminoglycan degradation (map00531)
- Metabolic pathways (map01100)

## Modules
- Heparan sulfate degradation (M00078)
